Curated chemical-gene interactions, Comparative Toxicogenomics Database
Organism: Homo sapiens

The compound results in increased phosphorylation of protein:
- VASP (PMID 29439388)

Interactions in context:
- the compound inhibits the reaction [Adenosine Diphosphate results in increased secretion of PF4 protein] (PMID 29439388)

Effects on cell and tissue processes:
- the compound inhibits the reaction [Adenosine Diphosphate results in increased platelet aggregation], in Blood Platelets (PMID 29439388)
- the compound inhibits the reaction [[Adenosine Diphosphate results in increased protein secretion by platelet] which results in increased secretion of PF4 protein], in Blood Platelets (PMID 29439388)

Compound: silidianin (MeSH C015505)
